Magnesium oxide
KEGG compound C12567

## Properties
Formula: MgO
Exact mass: 39.9800
Mol weight: 40.30

## Comment
Same as: D01167

## Cross-references
CAS: 1309-48-4
PubChem: 582957
ChEBI: 31794
NIKKAJI: J43.884G
